Reaction: gamma-Linolenoyl-CoA + H2O <=> CoA + (6Z,9Z,12Z)-Octadecatrienoic acid
KEGG reaction R08181

[Equation]
gamma-Linolenoyl-CoA + H2O <=> CoA + (6Z,9Z,12Z)-Octadecatrienoic acid

[Compounds]
- H2O (C00001, H2O)
- CoA (C00010, C21H36N7O16P3S)
- gamma-Linolenoyl-CoA (C03035, C39H64N7O17P3S)
- (6Z,9Z,12Z)-Octadecatrienoic acid (C06426, C18H30O2)

[Substrate-product pairs]
- CoA / gamma-Linolenoyl-CoA (RC00004)
- gamma-Linolenoyl-CoA / (6Z,9Z,12Z)-Octadecatrienoic acid (RC00014)

[Pathways]
- Biosynthesis of unsaturated fatty acids (map01040)

[Enzymes]
- palmitoyl-CoA hydrolase (EC 3.1.2.2)

[Orthologs]
- acyl-coenzyme A thioesterase 1/2/4 (ACOT1_2_4, K01068): human ACOT2, ACOT7, ACOT4, ACOT1; budding yeast TES1; Arabidopsis AT1G01710, AT4G00520
- acyl-coenzyme A thioesterase 7 (ACOT7, K17360): human ACOT7
